Glycerol-3-phosphate (cpd00080) in ModelSEED biochemistry

formula C3H7O6P, charge -2, mass 171.0; SMILES O=P([O-])([O-])OC[C@H](O)CO; InChIKey AWUCVROLDVIAJX-GSVOUGTGSA-L

Synonyms: (2R)-2,3-dihydroxypropyl phosphate; (2R)-3-(phosphonatooxy)propane-1,2-diol; sn-glycerol 3-phosphate; D-Glycerol 1-phosphate; D-glycerol 1-phosphate; D-glycerol-1-phosphate; GLYC-3-P; Glycerol 3-phosphate

KEGG C00093; MetaCyc GLYCEROL-3P; ChEBI 57597; BiGG glyc3p

Formed in:
- ATP + Glycerol <=> ADP + H+ + Glycerol-3-phosphate (rxn00615, EC 2.7.1.30)
- Glycerone-phosphate + FADH2 => FAD + Glycerol-3-phosphate (rxn00616, EC 1.1.5.3, 1.1.99.5)
- H2O + CDPglycerol => CMP + 2 H+ + Glycerol-3-phosphate (rxn00620, EC 3.6.1.16)
- H2O + Glycerophosphodiester <=> Alcohol + H+ + Glycerol-3-phosphate (rxn00622, EC 3.1.4.46)
- H2O + Glycerophosphocholine => H+ + Glycerol-3-phosphate + Choline (rxn00758, EC 3.1.4.2, 3.1.4.46)
- PPi + Glycerol <=> Phosphate + H+ + Glycerol-3-phosphate (rxn00767, EC 2.7.1.79)
- H2O + sn-glycero-3-Phospho-1-inositol => H+ + Glycerol-3-phosphate + L-Inositol (rxn00889, EC 3.1.4.44, 3.1.4.46)
- H2O + Glycerophosphoethanolamine => H+ + Glycerol-3-phosphate + Aminoethanol (rxn01073, EC 3.1.4.2, 3.1.4.46)
- H2O + Glycerol 1,2-cyclic phosphate => H+ + Glycerol-3-phosphate (rxn01916, EC 3.1.4.42)
- H2O [inside] + ATP [inside] + Glycerol-3-phosphate [outside] => ADP [inside] + Phosphate [inside] + H+ [inside] + Glycerol-3-phosphate [inside] (rxn05158, EC 3.6.3.20, 7.6.2.j)
- H+ [outside] + Glycerol-3-phosphate [outside] <=> H+ [inside] + Glycerol-3-phosphate [inside] (rxn05578)
- H2O + Phosphatidylglycerol <=> H+ + Glycerol-3-phosphate + 1,2-Diacyl-sn-glycerol (rxn06079, EC 3.1.4.3)
- Phosphate [inside] + Glycerol-3-phosphate [outside] <=> Phosphate [outside] + Glycerol-3-phosphate [inside] (rxn08642)
- Glycerol-3-phosphate [inside] <=> Glycerol-3-phosphate [outside] (rxn08643)
- H2O + Glycerophosphoserine => L-Serine + H+ + Glycerol-3-phosphate (rxn08668, EC 3.1.4.46)
- H2O + Glycerophosphoglycerol => H+ + Glycerol-3-phosphate + Glycerol (rxn08669, EC 3.1.4.46)
- H2O + 1-dodecanoyl-sn-glycerol 3-phosphate => H+ + Glycerol-3-phosphate + ddca (rxn08796, EC 3.1.1.5)
- H2O + 1-tetradecanoyl-sn-glycerol 3-phosphate => H+ + Glycerol-3-phosphate + Myristic acid (rxn08797, EC 3.1.1.5)
- H2O + 1-tetradec-7-enoyl-sn-glycerol 3-phosphate <=> 2 H+ + Glycerol-3-phosphate + tetradecenoate (rxn08798, EC 3.1.1.5)
- H2O + 1-hexadecanoyl-sn-glycerol 3-phosphate <=> 2 H+ + Glycerol-3-phosphate + Palmitate (rxn08799, EC 3.1.1.5)
- H2O + 1-hexadec-9-enoyl-sn-glycerol 3-phosphate <=> 2 H+ + Glycerol-3-phosphate + hexadecenoate (rxn08800, EC 3.1.1.5)
- H2O + 1-octadecanoyl-sn-glycerol 3-phosphate => H+ + Glycerol-3-phosphate + ocdca (rxn08801, EC 3.1.1.5)
- H2O + 1-octadec-11-enoyl-sn-glycerol 3-phosphate <=> 2 H+ + Glycerol-3-phosphate + octadecenoate (rxn08802, EC 3.1.1.5)
- H2O + 2-dodecanoyl-sn-glycerol 3-phosphate <=> 2 H+ + Glycerol-3-phosphate + ddca (rxn08817, EC 3.1.1.5)
- H2O + 2-tetradecanoyl-sn-glycerol 3-phosphate <=> 2 H+ + Glycerol-3-phosphate + Myristic acid (rxn08818, EC 3.1.1.5)
- H2O + 2-tetradec-7-enoyl-sn-glycerol 3-phosphate <=> 2 H+ + Glycerol-3-phosphate + tetradecenoate (rxn08819, EC 3.1.1.5)
- H2O + 2-hexadecanoyl-sn-glycerol 3-phosphate <=> 2 H+ + Glycerol-3-phosphate + Palmitate (rxn08820, EC 3.1.1.5)
- H2O + 2-hexadec-9-enoyl-sn-glycerol 3-phosphate <=> 2 H+ + Glycerol-3-phosphate + hexadecenoate (rxn08821, EC 3.1.1.5)
- H2O + 2-octadecanoyl-sn-glycerol 3-phosphate <=> 2 H+ + Glycerol-3-phosphate + ocdca (rxn08822, EC 3.1.1.5)
- H2O + 2-octadec-11-enoyl-sn-glycerol 3-phosphate <=> 2 H+ + Glycerol-3-phosphate + octadecenoate (rxn08823, EC 3.1.1.5)
- Glycerone-phosphate [outside] + FADH2 [inside] => FAD [inside] + Glycerol-3-phosphate [outside] (rxn12986)
- H2O + Glycerophosphodiesters <=> H+ + Glycerol-3-phosphate + Alcohols (rxn19868, EC 3.1.4.46)
- H2O + L-1-PHOSPHATIDYL-GLYCEROL <=> H+ + Glycerol-3-phosphate + 1,2-Diacyl-sn-glycerol (rxn21131)
- 2 H+ + Glycerone-phosphate + 2 e- <=> Glycerol-3-phosphate (rxn26179)
- H2O => Glycerol-3-phosphate + Choline (rxn30131)
- H2O + Phosphatidylglycerol <=> H+ + Glycerol-3-phosphate + 1,2-Diacyl-sn-glycerol (rxn39318)
- 2 H2O + CDPglycerol => Phosphate + 2 H+ + Glycerol-3-phosphate + Cytidine (rxn42212)
- H2O + sn-glycero-3-phospho-(1'-rac-glycerol) => H+ + Glycerol-3-phosphate + Glycerol (rxn49914)
- H2O + sn-glycero-3-phospho-(1'-sn-glycerol) => H+ + Glycerol-3-phosphate + Glycerol (rxn50113)
- H2O + Phosphatidylglycerol <=> H+ + Glycerol-3-phosphate + a 1,2-diacyl-sn-glycerol (rxn50114)
- H2O + N-(5Z,8Z,11Z,14Z-eicosatetraenoyl)-sn-glycero-3-phosphoethanolamine <=> H+ + Glycerol-3-phosphate + Anandamide (rxn52082)
- H2O + N-(9Z-octadecenoyl)-sn-glycero-3-phosphoethanolamine <=> H+ + Glycerol-3-phosphate + Oleoylethanolamide (rxn52083)
- H2O + N-hexadecanoyl-sn-glycero-3-phosphoethanolamine <=> H+ + Glycerol-3-phosphate + Palmidrol (rxn52084)
- H2O + N-eicosanoyl-sn-glycero-3-phosphoethanolamine <=> H+ + Glycerol-3-phosphate + N-eicosanoyl ethanolamine (rxn52085)
- H2O + N-(4Z,7Z,10Z,13Z,16Z,19Z)-docosahexaenoyl-sn-glycero-3-phosphoethanolamine <=> H+ + Glycerol-3-phosphate + N-(4Z,7Z,10Z,13Z,16Z,19Z)-docosahexaenoyl ethanolamine (rxn52086)
- H2O + 1-Palmitoylglycerol 3-phosphate => H+ + Glycerol-3-phosphate + Palmitate (rxn52745)
- H2O + N-acyl-sn-glycero-3-phosphoethanolamine <=> H+ + Glycerol-3-phosphate + N-(Long-chain-acyl)ethanolamine (rxn53435)
- 2 H+ [inside] + Glycerone-phosphate [inside] + 2 e- [outside] <=> Glycerol-3-phosphate [inside] (rxn59177)
- H2O + N-acyl-sn-glycero-3-phosphoethanolamine <=> H+ + Glycerol-3-phosphate + N-Acylethanolamines (rxn59999)
Consumed in:
- H2O + Glycerol-3-phosphate => Phosphate + Glycerol (rxn00610, EC 3.1.3.21)
- NAD + Glycerol-3-phosphate <=> NADH + H+ + Glycerone-phosphate (rxn00611, EC 1.1.1.8, 1.1.1.94)
- NADP + Glycerol-3-phosphate <=> NADPH + H+ + Glycerone-phosphate (rxn00612, EC 1.1.1.94)
- NADP + Glycerol-3-phosphate <=> NADPH + H+ + Glyceraldehyde3-phosphate (rxn00613, EC 1.1.1.177)
- O2 + Glycerol-3-phosphate => H2O2 + Glycerone-phosphate (rxn00614, EC 1.1.3.21)
- D-Glucose + Glycerol-3-phosphate <=> D-glucose-6-phosphate + Glycerol (rxn00617, EC 2.7.1.142)
- UDP-galactose + Glycerol-3-phosphate <=> UDP + H+ + 2-(alpha-D-Galactosyl)-sn-glycerol 3-phosphate (rxn00618, EC 2.4.1.137)
- UDP-galactose + Glycerol-3-phosphate <=> UDP + H+ + alpha-D-Galactosyl-(1,1')-sn-glycerol 3-phosphate (rxn00619, EC 2.4.1.96)
- CTP + H+ + Glycerol-3-phosphate <=> PPi + CDPglycerol (rxn00621, EC 2.7.7.39)
- Glycerol-3-phosphate + ADPglucose <=> ADP + H+ + 2-(beta-D-Glucosyl)-sn-glycerol 3-phosphate (rxn03635, EC 2.4.1.213)
- Glycerol-3-phosphate + 0.01 CDP-diacylglycerol <=> CMP + H+ + 0.01 Phosphatidylglycerophosphate (rxn05268)
- Glycerol-3-phosphate + 0.1 Palmitoyl-CoA + 0.03 strcoa + 0.03 Myristoyl-CoA + 0.07 fa11coa + 0.17 fa12coa + 0.01 fa1coa + 0.2 fa3coa + 0.34 fa4coa + 0.05 fa6coa <=> CoA + 0.84 H+ + 0.01 1ag3p_BS (rxn05269, EC 2.3.1.15)
- Glycerol-3-phosphate + Menaquinone 7 <=> Glycerone-phosphate + mql7 (rxn05739, EC 1.1.99.5)
- Glycerol-3-phosphate + A <=> Glycerone-phosphate + AH2 (rxn05900, EC 1.1.99.4, 1.1.99.5)
- H+ + Glycerol-3-phosphate + Acyl-CoA <=> CoA + 1-Acyl-sn-glycerol 3-phosphate (rxn05901, EC 2.3.1.15)
- Glycerol-3-phosphate + CDP-diacylglycerol <=> CMP + H+ + Phosphatidylglycerophosphate (rxn06045, EC 2.7.8.5)
- Glycerol-3-phosphate + Dehydroacyl-CoA <=> CoA + 1-Acyl-sn-glycerol 3-phosphate (rxn06191, EC 2.3.1.15)
- Glycerol-3-phosphate + Acyl-CoA <=> CoA + 2-Acyl-sn-glycerol 3-phosphate (rxn07173, EC 2.3.1.198)
- Glycerol-3-phosphate + Dodecanoyl-ACP <=> ACP + 1-dodecanoyl-sn-glycerol 3-phosphate (rxn08546, EC 2.3.1.15)
- Glycerol-3-phosphate + Myristoyl-ACP <=> ACP + 1-tetradecanoyl-sn-glycerol 3-phosphate (rxn08547, EC 2.3.1.15)
- 2 H+ + Glycerol-3-phosphate + Tetradecenoyl-ACP <=> ACP + 1-tetradec-7-enoyl-sn-glycerol 3-phosphate (rxn08548, EC 2.3.1.15)
- 2 H+ + Glycerol-3-phosphate + Palmitoyl-ACP <=> ACP + 1-hexadecanoyl-sn-glycerol 3-phosphate (rxn08549, EC 2.3.1.15)
- 2 H+ + Glycerol-3-phosphate + Hexadecenoyl-ACP <=> ACP + 1-hexadec-9-enoyl-sn-glycerol 3-phosphate (rxn08550, EC 2.3.1.15)
- H+ + Glycerol-3-phosphate + Octadecanoyl-ACP <=> ACP + 1-octadecanoyl-sn-glycerol 3-phosphate (rxn08551, EC 2.3.1.15)
- 2 H+ + Glycerol-3-phosphate + Octadecenoyl-ACP <=> ACP + 1-octadec-11-enoyl-sn-glycerol 3-phosphate (rxn08552, EC 2.3.1.15)
- Glycerol-3-phosphate + Ubiquinone-8 => Glycerone-phosphate + Ubiquinol-8 (rxn08556, EC 1.1.5.3, 1.1.99.5)
- Glycerol-3-phosphate + Menaquinone 8 <=> Glycerone-phosphate + Menaquinol 8 (rxn08557, EC 1.1.99.5)
- Glycerol-3-phosphate + 2-Demethylmenaquinone 8 <=> Glycerone-phosphate + 2-Demethylmenaquinol 8 (rxn08558, EC 1.1.5.3, 1.1.99.5)
- Glycerol-3-phosphate + CDP-1,2-didodecanoylglycerol <=> CMP + Phosphatidylglycerophosphate didodecanoyl (rxn09108, EC 2.7.8.5)
- Glycerol-3-phosphate + CDP-1,2-ditetradecanoylglycerol <=> CMP + Phosphatidylglycerophosphate ditetradecanoyl (rxn09109, EC 2.7.8.5)
- Glycerol-3-phosphate + CDP-1,2-ditetradec-7-enoylglycerol <=> CMP + Phosphatidylglycerophosphate ditetradec-7-enoyl (rxn09110, EC 2.7.8.5)
- Glycerol-3-phosphate + CDP-1,2-dihexadecanoylglycerol <=> CMP + Phosphatidylglycerophosphate dihexadecanoyl (rxn09111, EC 2.7.8.5)
- Glycerol-3-phosphate + CDP-1,2-dihexadec-9-enoylglycerol <=> CMP + Phosphatidylglycerophosphate dihexadec-9-enoyl (rxn09112, EC 2.7.8.5)
- Glycerol-3-phosphate + CDP-1,2-dioctadecanoylglycerol <=> CMP + Phosphatidylglycerophosphate dioctadecanoyl (rxn09113, EC 2.7.8.5)
- Glycerol-3-phosphate + CDP-1,2-dioctadec-11-enoylglycerol <=> CMP + Phosphatidylglycerophosphate dioctadec-11-enoyl (rxn09114, EC 2.7.8.5)
- Glycerol-3-phosphate + 0.27 Palmitoyl-CoA + 0.05 strcoa + 0.06 Lauroyl-CoA + 0.1 Myristoyl-CoA + 0.02 Decanoyl-CoA + 0.17 Hexadecenoyl-CoA + 0.09 Octadecynoyl-CoA + 0.24 Octadecenoyl-CoA <=> CoA + 0.01 1-Acyl-sn-glycerol 3-phosphate (rxn09548)
- Glycerol-3-phosphate + 0.04 Myristoyl-ACP + Octadecenoyl-ACP + 0.14 Hexadecenoyl-ACP + 0.72 Palmitoyl-ACP + 0.1 Tetradecenoyl-ACP <=> 1,2-diacyl-sn-glycerol 3-phosphate + 2 ACP (rxn10109)
- H+ + Glycerol-3-phosphate + Palmitoyl-CoA <=> CoA + 1-hexadecanoyl-sn-glycerol 3-phosphate (rxn10202, EC 2.3.1.15)
- Glycerol-3-phosphate + Myristoyl-CoA <=> CoA + 1-tetradecanoyl-sn-glycerol 3-phosphate (rxn10203, EC 2.3.1.15)
- Glycerol-3-phosphate + strcoa <=> CoA + 1-octadecanoyl-sn-glycerol 3-phosphate (rxn10204, EC 2.3.1.15)
- Glycerol-3-phosphate + fa11coa <=> CoA + 1-isoheptadecanoyl-sn-glycerol 3-phosphate (rxn10205, EC 2.3.1.15)
- Glycerol-3-phosphate + fa12coa <=> CoA + 1-anteisoheptadecanoyl-sn-glycerol 3-phosphate (rxn10206, EC 2.3.1.15)
- Glycerol-3-phosphate + fa1coa <=> CoA + 1-isotetradecanoyl-sn-glycerol 3-phosphate (rxn10207, EC 2.3.1.15)
- Glycerol-3-phosphate + fa3coa <=> CoA + 1-isopentadecanoyl-sn-glycerol 3-phosphate (rxn10208, EC 2.3.1.15)
- Glycerol-3-phosphate + fa4coa <=> CoA + 1-anteisopentadecanoyl-sn-glycerol 3-phosphate (rxn10209, EC 2.3.1.15)
- Glycerol-3-phosphate + fa6coa <=> CoA + 1-isohexadecanoyl-sn-glycerol 3-phosphate (rxn10210, EC 2.3.1.15)
- Glycerol-3-phosphate + CDP-1,2-diisoheptadecanoylglycerol <=> CMP + Diisoheptadecanoylphosphatidylglycerophosphate (rxn10259, EC 2.7.8.5)
- Glycerol-3-phosphate + CDP-1,2-dianteisoheptadecanoylglycerol <=> CMP + Dianteisoheptadecanoylphosphatidylglycerophosphate (rxn10260, EC 2.7.8.5)
- Glycerol-3-phosphate + CDP-1,2-diisotetradecanoylglycerol <=> CMP + Diisotetradecanoylphosphatidylglycerophosphate (rxn10261, EC 2.7.8.5)
- Glycerol-3-phosphate + CDP-1,2-diisopentadecanoylglycerol <=> CMP + Diisopentadecanoylphosphatidylglycerophosphate (rxn10262, EC 2.7.8.5)
- Glycerol-3-phosphate + CDP-1,2-dianteisopentadecanoylglycerol <=> CMP + Dianteisopentadecanoylphosphatidylglycerophosphate (rxn10263, EC 2.7.8.5)
- Glycerol-3-phosphate + CDP-1,2-diisohexadecanoylglycerol <=> CMP + Diisohexadecanoylphosphatidylglycerophosphate (rxn10264, EC 2.7.8.5)
- Glycerol-3-phosphate + 0.1 Palmitoyl-CoA + 0.03 strcoa + 0.03 Myristoyl-CoA + 0.07 Iso-C17:0 CoA + 0.17 Anteiso-C17:0 CoA + 0.01 Iso-C14:0 CoA + 0.2 Iso-C15:0 CoA + 0.34 Anteiso-C15:0 CoA + 0.05 Iso-C16:0 CoA <=> CoA + 0.84 H+ + 0.01 1ag3p_BS (rxn10410, EC 2.3.1.15)
- Glycerol-3-phosphate + CDP-2,3-digeranylgeranyl-sn-glycerol <=> CMP + H+ + 2,3-di-O-geranyl-sn-glycerol-1-phospho-3'-sn-glycerol phosphate (rxn10454)
- Glycerol-3-phosphate + CDP-2-O-(3'-hydroxy)geranyl-3-O-geranyl-sn-glycerol <=> CMP + H+ + 2-O-(3'-hydroxy)geranyl-3-O-geranyl-sn-glycerol-1-phospho-3'-sn-glycerol phosphate (rxn10455)
- Glycerol-3-phosphate + Geranylgeranyl diphosphate <=> PPi + (S)-3-O-geranylgeranylglyceryl phosphate (rxn10532)
- 2 H+ + Glycerol-3-phosphate + 10methyl stearyoyl-ACP <=> ACP + 1-Acyl-sn-glycerol 3-phosphate (branched C19:0) (rxn10645)
- Glycerol-3-phosphate + cdp diacylglycerol (C16:0, C19:0) <=> CMP + Phosphatidylglycerophosphate (hexadecanoyl, tuberculostearoyl, C16:0, C19:0) (rxn10694)
- Glycerol-3-phosphate + cdp diacylglycerol (C19:0, C19:0) <=> CMP + Phosphatidylglycerophosphate (dituberculostearoyl, C19:0) (rxn10704)
- Glycerol-3-phosphate + 0.024 Palmitate + 0.116 ocdca + 0.004 Myristic acid + 0.013 fa1 + 0.15 fa11 + 0.35 fa12 + 0.169 fa3 + 0.792 fa4 + 0.033 fa6 + 0.186 Fatty Acid (Anteiso-C19:0) + 0.063 Fatty Acid (C20:0) <=> 0.02 phosphatidate (Saureus) (rxn10872)
- Glycerol-3-phosphate + 0.02 CDPdiacylglycerol (Saureus) <=> CMP + H+ + 0.02 Phosphatidylglycerophosphate (Saureus) (rxn10875)
- Glycerol-3-phosphate + Myristoyl-ACP + 19carboncyclopropane-ACP <=> 2 ACP + PhosphatidicacidHpspecific (rxn10926)
- Glycerol-3-phosphate + CDP-DiacylglycerolHpspecific <=> CMP + H+ + PhosphatidylglycerolphosphateHpspecific (rxn10949, EC 2.7.8.5)
- Glycerol-3-phosphate + CDP-acylglycerol <=> CMP + lysophosphatidylglycerol 1-phosphate (rxn11261)
- 15 H2O + Glycerol-3-phosphate + 15 Phosphatidylglycerol <=> 15 1,2-Diacyl-sn-glycerol + (glycerol phosphate)(16) (rxn11313)
- Glycerol-3-phosphate + 0.0913 Myristoyl-ACP + 0.2941 hexadecanoyl-acp + 0.4359 Octadecenoyl-ACP + 0.0116 Stearoyl-[acyl-carrier protein] + 0.0061 tetradecenoyl-[acyl-carrier protein] + 0.027 hexadecenoyl-[acyl-carrier protein] + 0.1341 11,12-methylene-octadecanoyl-[acyl-carrier protein] <=> ACP + acylglycerol 3-phosphate (rxn11352)
- Glycerol-3-phosphate + 0.1825 Myristoyl-ACP + 0.5883 hexadecanoyl-acp + 0.8718 Octadecenoyl-ACP + 0.0231 Stearoyl-[acyl-carrier protein] + 0.0121 tetradecenoyl-[acyl-carrier protein] + 0.0539 hexadecenoyl-[acyl-carrier protein] + 0.2682 11,12-methylene-octadecanoyl-[acyl-carrier protein] <=> 1,2-diacyl-sn-glycerol 3-phosphate + 2 ACP (rxn11353)
- Glycerol-3-phosphate + Geranylgeranyl diphosphate <=> PPi + sn-3-O-(Geranylgeranyl)glycerol 1-phosphate (rxn11998, EC 2.5.1.41)
- Glycerol-3-phosphate + generic acyl-acp for phospholipids <=> 1-Acyl-sn-glycerol 3-phosphate + ACP (rxn12339)
- Glycerol-3-phosphate + generic acyl-acp for triacylglycerols <=> 1-Acyl-sn-glycerol 3-phosphate + ACP (rxn12346)
- Glycerol-3-phosphate + methylmenaquinone 7 <=> Glycerone-phosphate + methymenaquinol 7 (rxn13709, EC 1.1.99.5)
- Glycerol-3-phosphate + 0.25 Octadecenoyl-ACP + 0.38 Hexadecenoyl-ACP + 0.02 Octadecanoyl-ACP + 0.13 Palmitoyl-ACP + 0.13 Iso-C17:0 ACP + 0.07 Iso-C13:0 ACP + 0.12 Iso-C14:0 ACP + 0.33 iso-C15:0 ACP + 0.15 Iso-C16:0 ACP + 0.03 heptadecanoyl-ACP (n-C17:0ACP) + 0.25 heptadecenoyl ACP (C17:1ACP) + 0.02 pentadecanoyl-ACP (n-C15:0ACP) + 0.12 pentadecenoyl-ACP (C15:1ACP) <=> 1,2-diacyl-sn-glycerol 3-phosphate + 2 ACP (rxn13736)
- 0.5 Glycerol-3-phosphate + 0.13 Hexadecenoyl-ACP + 0.03 Octadecanoyl-ACP + 0.33 Palmitoyl-ACP + 0.51 trans-octadec-2-enoyl-[acyl-carrier protein] <=> 0.01 1,2-diacyl-sn-glycerol 3-phosphate + ACP (rxn13785)
- Glycerol-3-phosphate + 0.02 CDP-diacylglycerol <=> CMP + H+ + 0.02 Phosphatidylglycerophosphate (rxn13815)
- Glycerol-3-phosphate + Q <=> Glycerone-phosphate + Ubiquinol-8 (rxn13835)
- Glycerol-3-phosphate + Q <=> Glycerone-phosphate + QH2 (rxn14017, EC 1.1.5.3)
- Glycerol-3-phosphate + Chinone => Glycerone-phosphate + Quinol (rxn14229, EC 1.1.5.3)
- Glycerol-3-phosphate + Acyl-[acyl-carrier protein] <=> 1-Acyl-sn-glycerol 3-phosphate + ACP (rxn14401, EC 2.3.1.15)
- Glycerol-3-phosphate + alpha-D-Glucose <=> Glycerol + alpha-D-Glucose 6-phosphate (rxn15079, EC 2.7.1.142)
- Glycerol-3-phosphate + beta-D-Glucose <=> Glycerol + beta-D-Glucose 6-phosphate (rxn15080, EC 2.7.1.142)
- Glycerol-3-phosphate + NAD-P-OR-NOP <=> H+ + Glycerone-phosphate + NADH-P-OR-NOP (rxn19848, EC 1.1.1.94)
- Glycerol-3-phosphate + CDPDIACYLGLYCEROL <=> CMP + H+ + L-1-PHOSPHATIDYL-GLYCEROL-P (rxn20547, EC 2.7.8.5)
- Glycerol-3-phosphate + CDP-1,2-dipalmitoylglycerol <=> CMP + H+ + 1,2-dipalmitoyl-phosphatidylglycerol-phosphate (rxn20553, EC 2.7.8.5)
- Glycerol-3-phosphate + Acyl-[acyl-carrier protein] <=> ACP + ACYL-SN-GLYCEROL-3P (rxn20934, EC 2.3.1.15)
- Glycerol-3-phosphate + ACYL-COA <=> CoA + 2-Acyl-sn-glycerol-3-phosphates (rxn23394, EC 2.3.1.-)
- Glycerol-3-phosphate + Fatty-Acyl-CoA <=> CoA + ACYL-SN-GLYCEROL-3P (rxn23669, EC 2.3.1.15)
- Glycerol-3-phosphate + Acyl-Phosphates <=> Phosphate + ACYL-SN-GLYCEROL-3P (rxn25684, EC 2.3.1.-)
- Glycerol-3-phosphate + Ubiquinones <=> Glycerone-phosphate + Ubiquinols (rxn26180, EC 1.1.5.3)
- Glycerol-3-phosphate + ETR-Quinones <=> Glycerone-phosphate + ETR-Quinols (rxn26196, EC 1.1.5.3)
- NADP + Glycerol-3-phosphate <=> NADPH + H+ + L-GAP (rxn26338, EC 1.1.1.-)
- Glycerol-3-phosphate + Acceptor <=> Glycerone-phosphate + Donor-H2 (rxn27905, EC 1.1.99.5)
- Glycerol-3-phosphate + CDP-1-18:1(9Z)-2-16:0-glycerol <=> CMP + H+ + phosphatidylglycerophosphate (1-18:1(9Z), 2-16:1) (rxn28070, EC 2.7.8.5)
- Glycerol-3-phosphate + PD03576 <=> MONOMER-54 (rxn28130)
- Glycerol-3-phosphate + Palmitoyl-CoA <=> CoA + 1-Palmitoylglycerol 3-phosphate (rxn28237, EC 2.3.1.15)
- Glycerol-3-phosphate + indol => 2 H+ + Indoleglycerol phosphate (rxn28251)
- Glycerol-3-phosphate + Quinones <=> Glycerone-phosphate + Reduced-Quinones (rxn28503, EC 1.1.5.3)
- 2 H+ + Glycerol-3-phosphate + 16:1-delta9-CoA <=> CoA + 1-(9Z-hexadecenoyl)-glycero-3-phosphate (rxn28967, EC 2.3.1.15)
- Glycerol-3-phosphate + cis-octadec-9-enoyl-coa <=> CoA + 1-Acyl-sn-glycerol 3-phosphate (rxn28970, EC 2.3.1.15)
- 2 H+ + Glycerol-3-phosphate + Oleoyl-ACPs <=> 1-Acyl-sn-glycerol 3-phosphate + ACP (rxn28974, EC 2.3.1.15)
- Glycerol-3-phosphate + CDP-1,2-dioctadecenoylglycerol <=> CMP + H+ + 1-18:1(9Z)-2-18:1(9Z)-phosphatidylglycerophosphate (rxn28975, EC 2.7.8.5)
- Glycerol-3-phosphate + Acyl-CoA <=> CoA + Acyl-sn-glycerol 3-phosphate (rxn30134)
- Glycerol-3-phosphate + cdpdag_BS <=> CMP + pglyp_BS (rxn30183)
- Glycerol-3-phosphate + CDP-diacylglycerol <=> CMP + Phosphatidylglycerophosphate (Ecoli) (rxn30221, EC 2.7.8.5)
- Glycerol-3-phosphate + 0.08 Hexadecenoyl-ACP + 0.04 Octadecanoyl-ACP + 0.06 Octadecynoyl-ACP + 1.38 Palmitoyl-ACP + 0.26 Myristoyl-ACPs + 0.06 cis-octadec-11-enoyl-[acyl-carrier protein] + 0.12 Octadecatetraenoyl-ACP (n-C18:4ACP) <=> 2 ACP + 0.02 Phosphatidate (S. typhimurium) (rxn30511)
- Glycerol-3-phosphate + 0.02 CDP diacylglycerol (S. typhimurium) <=> CMP + H+ + 0.02 Phosphatidylglycerophosphate (S. typhimurium) (rxn30516)
- 2 O2 + Glycerol-3-phosphate => H2O2 + Glycerone-phosphate (rxn31405)
- Glycerol-3-phosphate + alpha-D-Glucose <=> D-glucose-6-phosphate + Glycerol (rxn31407)
- Glycerol-3-phosphate + 3 18 Carbon Fatty Acid Chain <=> Phosphate + Lipid (rxn33897)
- H2O + UDP-galactose + Glycerol-3-phosphate + 2 d <=> Phosphate + 2 CoA + MGDG + Uracil Diphosphate (rxn33922, EC 2.3.1.15, 2.3.1.51)
- H2O + 2 UDP-galactose + Glycerol-3-phosphate + 2 d <=> Phosphate + 2 CoA + 2,3-Di-O-acyl-1-O-(6-O-alpha-D-galactosyl-beta-D-galactosyl)-D- glycerol + 2 Uracil Diphosphate (rxn33923, EC 2.3.1.15, 2.3.1.51)
- H2O + Glycerol-3-phosphate + UDP-6-sulfoquinovose + 2 d <=> Phosphate + 2 CoA + Sulfoquinovosyldiacyglycerol + Uracil Diphosphate (rxn33924, EC 2.3.1.15, 2.3.1.51)
- 2 H2O + CTP + 2 Glycerol-3-phosphate + 2 C <=> 2 Phosphate + 2 CoA + CMP + Phosphatidylglycerol (rxn33925, EC 2.3.1.15, 2.3.1.51)
- 2 H2O + CTP + 2 Glycerol-3-phosphate + 2 d <=> 2 Phosphate + 2 CoA + CMP + Phosphatidylglycerol (rxn33926, EC 2.3.1.15, 2.3.1.51)
- H2O + CTP + Glycerol-3-phosphate + L-Inositol + 2 C <=> 2 CoA + PPi + CMP + Phosphatidylinositol (rxn33928, EC 2.3.1.15, 2.3.1.51)
- H2O + 4 S-Adenosyl-L-methionine + Glycerol-3-phosphate + 1.97 C <=> Phosphate + 2 CoA + 3 S-Adenosyl-homocysteine + Diacylglyceryl-N,N,N-trimethylhomoserine (rxn33929)
- H2O + CTP + L-Serine + Glycerol-3-phosphate + 2 C <=> 2 CoA + CO2 + PPi + CMP + Phosphatidylethanolamine (rxn33930, EC 2.3.1.15, 2.3.1.51)
- Glycerol-3-phosphate + octadecanoyl-CoA <=> CoA + 1-octadecanoyl-sn-glycerol 3-phosphate (rxn34958)
- H+ + Glycerol-3-phosphate + Stearoyl-[acyl-carrier protein] <=> ACP + 1-octadecanoyl-sn-glycerol 3-phosphate (rxn34959)
- Glycerol-3-phosphate + (11Z)-octadecenoyl-coa <=> CoA + 1-octadec-11-enoyl-sn-glycerol 3-phosphate (rxn34960)
- Glycerol-3-phosphate + Oleoyl-CoA <=> CoA + 1-octadec-9-enoyl-sn-glycerol 3-phosphate (rxn34961)
- Glycerol-3-phosphate + cis-octadec-9-enoyl-[acyl-carrier protein] ((9Z)-n-C18:1) <=> ACP + 1-octadec-9-enoyl-sn-glycerol 3-phosphate (rxn34962)
- 2 H+ + Glycerol-3-phosphate + cis-octadec-11-enoyl-[acyl-carrier protein] <=> ACP + 1-octadec-11-enoyl-sn-glycerol 3-phosphate (rxn34963)
- Glycerol-3-phosphate + CDP-1-(9Z)-octadecenoyl,2-hexadecanoyl-sn-glycerol <=> CMP + Phosphatidylglycerophosphate (1-(11Z)-octadecenoyl,2-hexadecanoyl, 18:1(11Z)/16:0) (rxn35177)
- Glycerol-3-phosphate + CDP-1-(11Z)-octadecenoyl,2-hexadecanoyl-sn-glycerol <=> CMP + Phosphatidylglycerophosphate (1-(9Z)-octadecenoyl,2-hexadecanoyl, 18:1(9Z)/16:0) (rxn35179)
- Glycerol-3-phosphate + CDP-1,2-dioctadecanoylglycerol <=> CMP + H+ + phosphatidylglycerophosphate (dioctadecanoyl, n-C18:0) (rxn36951, EC 2.7.8.5)
- Glycerol-3-phosphate + Ubiquinone-9 => Glycerone-phosphate + ubiquinol(9) (rxn37440, EC 1.1.5.3)
- Glycerol-3-phosphate + Ubidecarenone => Glycerone-phosphate + ubiquinol(10) (rxn37441, EC 1.1.5.3, 1.1.99.5)
- Glycerol-3-phosphate + Vitamin K1 <=> Glycerone-phosphate + Phytonadiol (rxn37445, EC 1.1.5.3)
- Glycerol-3-phosphate + Demethylphylloquinone <=> Glycerone-phosphate + 3-phytyl-1,4-naphtoquinol (rxn37632, EC 1.1.5.3)
- 2 H+ + Glycerol-3-phosphate + Plastoquinone A <=> Glycerone-phosphate + plastoquinol A (rxn37633, EC 1.1.5.3)
- Glycerol-3-phosphate + Ubiquinone-8 <=> Glycerone-phosphate + ubiquinol(8) (rxn37634, EC 1.1.5.3)
- Glycerol-3-phosphate + coenzyme-Q7 => Glycerone-phosphate + ubiquinol(7) (rxn38988, EC 1.1.99.5)
- Glycerol-3-phosphate + Ubiquinone-6 => Glycerone-phosphate + Ubiquinol-6 (rxn38990, EC 1.1.99.5)
- Glycerol-3-phosphate + p-Benzosemiquinone <=> H+ + Glycerone-phosphate + Quinol (rxn39010, EC 1.1.5.3)
- Glycerol-3-phosphate + C15602 <=> Glycerone-phosphate + p-Hydroquinone (rxn39273)
- Glycerol-3-phosphate + Myristoyl-ACPs <=> ACP + 1-tetradecanoyl-sn-glycerol 3-phosphate (rxn40554, EC 2.3.1.15)
- Glycerol-3-phosphate + Acyl-Phosphates <=> Phosphate (rxn40861, EC 2.3.1.cr)
- Glycerol-3-phosphate + ADPglucose <=> ADP + H+ + 2-O-(alpha-D-glucopyranosyl)-sn-glycerol 3-phosphate (rxn41581, EC 2.4.1.213)
- Glycerol-3-phosphate + 22-carboxy-docosanoyl-CoA <=> CoA + 1-lyso-2-C22:0-alpha,omega-dicaboxyl-phosphatidic acid (rxn41621, EC 2.3.1.198)
- H+ + Glycerol-3-phosphate + Palmitoyl-ACP <=> 1-Palmitoylglycerol 3-phosphate + ACP (rxn41994)
- Glycerol-3-phosphate + UDP-D-galactopyranose <=> UDP + H+ + 2-(alpha-D-Galactosyl)-sn-glycerol 3-phosphate (rxn42369, EC 2.4.1.137)
- Glycerol-3-phosphate + Cis-vaccenoyl-ACPs <=> ACP + (Z)-11-octadecenoic acylglycerol 3-phosphate (rxn43324)
- Glycerol-3-phosphate + 16-carboxy-hexadecanoyl-CoA <=> CoA + 1-C16:0-DCA-2-LPA (rxn43883)
- Glycerol-3-phosphate + Behenoyl-CoA <=> CoA + 1-lyso-docosanoyl-PA (rxn44092)
- Glycerol-3-phosphate + Menaquinones <=> Glycerone-phosphate + Menaquinols (rxn44862)
- Glycerol-3-phosphate + (9Z)-18-hydroxyoctadec-9-enoyl-CoA <=> CoA + 1-(18-hydroxyoleoyl)-2-lyso-phosphatidate (rxn45107)
- Glycerol-3-phosphate + Acyl-[acyl-carrier protein] <=> ACP (rxn45303)
- Glycerol-3-phosphate + ACYL-COA <=> CoA (rxn45349)
- Glycerol-3-phosphate + UDP-D-galactopyranose <=> UDP + H+ + alpha-D-Galactosyl-(1,1')-sn-glycerol 3-phosphate (rxn46817, EC 2.4.1.96)
- Glycerol-3-phosphate + 16-carboxy-hexadecanoyl-CoA <=> CoA + 1-lyso-2-C16:0-alpha,omega-dicaboxyl-phosphatidic acid (rxn47400)
- Glycerol-3-phosphate + 22-hydroxy-docosanoyl-CoA <=> CoA + 1-lyso-2-C22:0-omega-hydroxyl-phosphatidic acid (rxn47519)
- Glycerol-3-phosphate + a CDP-1,2-diacyl-sn-glycerol <=> CMP + H+ + Phosphatidylglycerophosphate (rxn48765)
- Glycerol-3-phosphate + an acyl-CoA <=> CoA + 1-Acyl-sn-glycerol 3-phosphate (rxn48978)
- Glycerol-3-phosphate + a_quinone <=> Glycerone-phosphate + a quinol (rxn49245)
- Glycerol-3-phosphate + a ubiquinone <=> Glycerone-phosphate + a ubiquinol (rxn49841)
- Glycerol-3-phosphate + a menaquinone <=> Glycerone-phosphate + a menaquinol (rxn49876)
- H+ + Glycerol-3-phosphate + hexadecanoyl-acp <=> 1-Palmitoylglycerol 3-phosphate + ACP (rxn49929)
- Glycerol-3-phosphate + an acyl-CoA <=> CoA + 2-Acyl-sn-glycerol 3-phosphate (rxn50208)
- Glycerol-3-phosphate + Acyl phosphate <=> Phosphate + 1-Acyl-sn-glycerol 3-phosphate (rxn50261)
- Glycerol-3-phosphate + Lauroyl-CoA <=> CoA + 1-dodecanoyl-sn-glycerol 3-phosphate (rxn50421)
- Glycerol-3-phosphate + Oleoyl-CoA <=> CoA + 1-Acyl-sn-glycerol 3-phosphate (rxn50628)
- Glycerol-3-phosphate + Linoleoyl-CoA <=> CoA + 1-(9Z,12Z)-octadecadienoyl-sn-glycero-3-phosphate (rxn50629)
- Glycerol-3-phosphate + Arachidonyl-CoA <=> CoA + 1-(5Z,8Z,11Z,14Z-eicosatetraenoyl)-sn-glycero-3-phosphate (rxn50658)
- Glycerol-3-phosphate + Long-Chain-Acyl-ACPs <=> 1-Acyl-sn-glycerol 3-phosphate + ACP (rxn51525)
- Glycerol-3-phosphate + 16:1-delta9-CoA <=> CoA + 1-(9Z-hexadecenoyl)-sn-glycero-3-phosphate (rxn51866)
- Glycerol-3-phosphate + palmitoyl phosphate <=> Phosphate + 1-Palmitoylglycerol 3-phosphate (rxn53799)
- Glycerol-3-phosphate + Sulfur-Acceptors <=> 2 H+ + Glycerone-phosphate + Donor-H2 (rxn56635)
- Glycerol-3-phosphate [inside] + Ubiquinone-6 [outside] => Glycerone-phosphate [inside] + Ubiquinol-6 [outside] (rxn58440)
- Glycerol-3-phosphate [inside] + ETR-Quinones [outside] <=> Glycerone-phosphate [inside] + ETR-Quinols [outside] (rxn58546)
- Glycerol-3-phosphate [inside] + Ubiquinones [outside] <=> Glycerone-phosphate [inside] + Ubiquinols [outside] (rxn58605)
- Glycerol-3-phosphate [inside] + Menaquinones [outside] <=> Glycerone-phosphate [inside] + Menaquinols [outside] (rxn58801)
- Glycerol-3-phosphate [inside] + MK-9 [outside] <=> Glycerone-phosphate [inside] + MKH2-9 [outside] (rxn58870)